Data on one enzyme class from the literature (BRENDA)
Natural substrates and products in Bacillus licheniformis: succinate + menaquinone + 2 H+[side 1] -> fumarate + menaquinol + 2 H+[side 2] (the diheme-containing enzyme exploits the transmembrane electrochemical proton potential DELTAp to support the otherwise thermodynamically unfavorable oxidation of succinate by menaquinone) [Madej 2006]; succinate + menaquinone + 2 H+[side 1] -> fumarate + menaquinol + 2 H+[side 2] (the enzyme supports an electron transfer across the biological membranes in which it is embedded. The electrogenic reaction allows the transmembrane electrochemical proton potential DELTAp to drive the endergonic oxidation of succinate by menaquinone) [Lancaster 2013]
Substrates and products in Bacillus licheniformis: fumarate + 2,3-dimethyl-1,4-naphthoquinol -> succinate + 2,3-dimethyl-1,4-naphthoquinone [Madej 2006]
Cofactors in Bacillus licheniformis: heme (contains two heme molecules) [Madej 2006, Lancaster 2013]
Inhibitors (-) in Bacillus licheniformis: 2-hydroxy-3-neopentyl-1,4-naphthoquinone (competitive) [Madej 2006]; 2-hydroxy-3-neopentyl-1,4-naphthoquinone [Lancaster 2013]
IC50 in Bacillus licheniformis: 0.031 mM for 2-hydroxy-3-neopentyl-1,4-naphthoquinone (pH and temperature not specified in the publication) [Madej 2006]
Specific activity in Bacillus licheniformis: 6.1 µmol/min/mg (pH and temperature not specified in the publication) [Madej 2006]
Localisation in Bacillus licheniformis: membrane (membrane-bound) [Madej 2006]; membrane [Lancaster 2013]
Subunits in Bacillus licheniformis: oligomer (1 * 23000 (cytochrome b558 subunit sdhC) + 1 * 65000 (flavoprotein subunit sdhA) + 1 * 28000 (reductase iron-sulfur protein sdhB), SDS-PAGE, homotrimeric complex of the heterotrimeric protomer) [Madej 2006]; oligomer (x * 65000 + x * 28000 + x * 23000) [Lancaster 2013]
Molecular weight in Bacillus licheniformis: 113000 Da (gel filtration) [Madej 2006]
Purification in Bacillus licheniformis: purification, reconstitution into proteoliposomes, and functional characterization [Madej 2006]
Natural substrates and products in Wolinella succinogenes: fumarate + menaquinol + 2 H+[side 2] -> succinate + menaquinone + 2 H+[side 1] (in the direction of fumarate reduction, the electrogenic electron transfer reaction is compensated by transmembrane proton transfer pathway known as the E-pathway) [Lancaster 2002]; succinate + menaquinone + 2 H+[side 1] -> fumarate + menaquinol + 2 H+[side 2] [Lancaster 2002]
Cofactors in Wolinella succinogenes: FAD (covalently bound) [Lancaster 2002]; Fe-S cluster (the enzyme contains three iron-sulfur clusters) [Lancaster 2002]; heme (the enzyme contains two heme b groups) [Lancaster 2002]
Metals and ions in Wolinella succinogenes: Fe-S cluster (the enzyme contains three iron-sulfur clusters) [Lancaster 2002]
Localisation in Wolinella succinogenes: membrane [Lancaster 2002]
Crystal structure in Wolinella succinogenes: 2.2 A resolution crystal structure [Lancaster 2002]
Natural substrates and products in Bacillus subtilis: succinate + menaquinone + 2 H+[side 1] -> fumarate + menaquinol + 2 H+[side 2] (the enzyme supports an electron transfer across the biological membranes in which it is embedded. The electrogenic reaction allows the transmembrane electrochemical proton potential DELTAp to drive the endergonic oxidation of succinate by menaquinone) [Lancaster 2013]
Cofactors in Bacillus subtilis: heme (contains two heme molecules) [Lancaster 2013]
Inhibitors (-) in Bacillus subtilis: 2-n-heptyl-4-hydroxyquinoline N-oxide [Lancaster 2013]
Localisation in Bacillus subtilis: membrane [Lancaster 2013]
Subunits in Bacillus subtilis: oligomer (x * 65000 + x * 28000 + x * 23000) [Lancaster 2013]
Natural substrates and products in Corynebacterium glutamicum: succinate + menaquinone + 2 H+[side 1] -> fumarate + menaquinol + 2 H+[side 2] (the enzyme supports an electron transfer across the biological membranes in which it is embedded. The electrogenic reaction allows the transmembrane electrochemical proton potential DELTAp to drive the endergonic oxidation of succinate by menaquinone) [Lancaster 2013]
Cofactors in Corynebacterium glutamicum: heme (contains two heme molecules) [Lancaster 2013]
Inhibitors (-) in Corynebacterium glutamicum: 2-n-heptyl-4-hydroxyquinoline N-oxide [Lancaster 2013]
Localisation in Corynebacterium glutamicum: membrane [Lancaster 2013]
Subunits in Corynebacterium glutamicum: oligomer (x * 75000 + x * 28000 + x * 27000) [Lancaster 2013]
Natural substrates and products in Thermoplasma acidophilum: succinate + menaquinone + 2 H+[side 1] -> fumarate + menaquinol + 2 H+[side 2] (the enzyme supports an electron transfer across the biological membranes in which it is embedded. The electrogenic reaction allows the transmembrane electrochemical proton potential DELTAp to drive the endergonic oxidation of succinate by menaquinone) [Lancaster 2013]
Cofactors in Thermoplasma acidophilum: heme (contains two heme molecules) [Lancaster 2013]
Inhibitors (-) in Thermoplasma acidophilum: 2-n-heptyl-4-hydroxyquinoline N-oxide [Lancaster 2013]
Localisation in Thermoplasma acidophilum: membrane [Lancaster 2013]
Subunits in Thermoplasma acidophilum: oligomer (x * 63000 + x * 27000 + x * 15000 + x * 14000) [Lancaster 2013]
Natural substrates and products in Rhodothermus marinus: succinate + menaquinone + 2 H+[side 1] -> fumarate + menaquinol + 2 H+[side 2] (the enzyme supports an electron transfer across the biological membranes in which it is embedded. The electrogenic reaction allows the transmembrane electrochemical proton potential DELTAp to drive the endergonic oxidation of succinate by menaquinone) [Lancaster 2013]
Cofactors in Rhodothermus marinus: heme (contains two heme molecules) [Lancaster 2013]
Localisation in Rhodothermus marinus: membrane [Lancaster 2013]
Subunits in Rhodothermus marinus: oligomer (x * 70000 + x * 32000 + x * 18000) [Lancaster 2013]
Natural substrates and products in Thermus thermophilus: succinate + menaquinone + 2 H+[side 1] -> fumarate + menaquinol + 2 H+[side 2] (the enzyme supports an electron transfer across the biological membranes in which it is embedded. The electrogenic reaction allows the transmembrane electrochemical proton potential DELTAp to drive the endergonic oxidation of succinate by menaquinone) [Lancaster 2013]
Cofactors in Thermus thermophilus: heme (contains two heme molecules) [Lancaster 2013]
Localisation in Thermus thermophilus: membrane [Lancaster 2013]
Subunits in Thermus thermophilus: oligomer (x * 64000 + x * 27000 + x * 15000 + x * 14000) [Lancaster 2013]
Natural substrates and products in Bacillus licheniformis DSM 13: succinate + menaquinone + 2 H+[side 1] -> fumarate + menaquinol + 2 H+[side 2] (the diheme-containing enzyme exploits the transmembrane electrochemical proton potential DELTAp to support the otherwise thermodynamically unfavorable oxidation of succinate by menaquinone) [Madej 2006]
Substrates and products in Bacillus licheniformis DSM 13: fumarate + 2,3-dimethyl-1,4-naphthoquinol -> succinate + 2,3-dimethyl-1,4-naphthoquinone [Madej 2006]
Natural substrates and products in Wolinella succinogenes ATCC 29543: fumarate + menaquinol + 2 H+[side 2] -> succinate + menaquinone + 2 H+[side 1] (in the direction of fumarate reduction, the electrogenic electron transfer reaction is compensated by transmembrane proton transfer pathway known as the E-pathway) [Lancaster 2002]; succinate + menaquinone + 2 H+[side 1] -> fumarate + menaquinol + 2 H+[side 2] [Lancaster 2002]

Enzyme: EC 7.1.1.12: succinate dehydrogenase (electrogenic, proton-motive force generating).
MetaCyc pathways: (S)-lactate fermentation to propanoate, acetate and hydrogen; NADH to fumarate electron transfer; TCA cycle VI (Helicobacter); glycerol-3-phosphate to fumarate electron transfer; hydrogen to fumarate electron transfer; incomplete reductive TCA cycle; mixed acid fermentation; pyruvate fermentation to propanoate I; reductive TCA cycle I; reductive TCA cycle II
Protein in Bacillus licheniformis: sdhC (Q65GF3), A0A0C5C6P0 (Q65GF3: cytochrome b558 subunit sdhC, A0A0C5C6P0: flavoprotein subunit sdhA, A0A0C5C686: reductase iron-sulfur protein sdhB) [Madej 2006]; studied in [Lancaster 2013]
Names used in Bacillus licheniformis: SQR [Lancaster 2013]; succinate:quinone oxidoreductases [Lancaster 2013]
Protein in Wolinella succinogenes: frdC (P17413), frdA (P17412), frdB (P17596) (P17413: cytochrome b subunit, P17412: flavoprotein subunit, P17596: iron-sulfur subunit) [Lancaster 2002]
Names used in Wolinella succinogenes: quinol: fumarate reductase [Lancaster 2002]
Protein in Bacillus subtilis: studied in [Lancaster 2013]
Names used in Bacillus subtilis: SQR [Lancaster 2013]; succinate:quinone oxidoreductases [Lancaster 2013]
Protein in Corynebacterium glutamicum: studied in [Lancaster 2013]
Names used in Corynebacterium glutamicum: SQR [Lancaster 2013]; succinate:quinone oxidoreductases [Lancaster 2013]
Protein in Thermoplasma acidophilum: studied in [Lancaster 2013]
Names used in Thermoplasma acidophilum: SQR [Lancaster 2013]; succinate:quinone oxidoreductases [Lancaster 2013]
Protein in Rhodothermus marinus: studied in [Lancaster 2013]
Names used in Rhodothermus marinus: SQR [Lancaster 2013]; succinate:quinone oxidoreductases [Lancaster 2013]
Protein in Thermus thermophilus: studied in [Lancaster 2013]
Names used in Thermus thermophilus: SQR [Lancaster 2013]; succinate:quinone oxidoreductases [Lancaster 2013]
Protein in Bacillus licheniformis DSM 13: sdhC (Q65GF3), A0A0C5C6P0 (Q65GF3: cytochrome b558 subunit sdhC, A0A0C5C6P0: flavoprotein subunit sdhA, A0A0C5C686: reductase iron-sulfur protein sdhB) [Madej 2006]
Protein in Wolinella succinogenes ATCC 29543: frdC (P17413), frdA (P17412), frdB (P17596) (P17413: cytochrome b subunit, P17412: flavoprotein subunit, P17596: iron-sulfur subunit) [Lancaster 2002]

References:
[Madej 2006] Madej, M.; Nasiri, H.; Hilgendorff, N.; Schwalbe, H.; Unden, G.; Lancaster, C. Experimental evidence for proton motive force-dependent catalysis by the diheme-containing succinate menaquinone oxidoreductase from the Gram-positive bacterium Bacillus licheniformis (2006), Biochemistry, 45, 15049-15055 .
[Lancaster 2002] Lancaster, C. Wolinella succinogenes quinol fumarate reductase - 2.2-A resolution crystal structure and the E-pathway hypothesis of coupled transmembrane proton and electron transfer (2002), Biochim. Biophys. Acta, 1565, 215-231 .
[Lancaster 2013] Lancaster, C. The di-heme family of respiratory complex II enzymes (2013), Biochim. Biophys. Acta, 1827, 679-687 .